# Echothiophate iodide (USP)
KEGG drug D02193
Also called: Ecothiopate iodide (JP18/INN); Phospholine iodide (TN)

[Properties]
* Formula: C9H23NO3PS. I
* Exact mass: 383.0181
* Mol weight: 383.23

[Efficacy]
* Miotic, Butyrylcholinesterase inhibitor

[Diseases]
* Open-angle glaucoma

[Targets]
* ACHE
* BCHE

[Pathways of the targets]
* Cholinergic synapse (hsa04725)

[Class]
* Neuropsychiatric agent
* DG01595  Cholinesterase inhibitor
* DG01593  Acetylcholinesterase inhibitor
* Ophthalmic agent
* DG03201  Intraocular pressure lowering agent

[Classification]
* Anatomical Therapeutic Chemical (ATC) classification > S SENSORY ORGANS > S01 OPHTHALMOLOGICALS > S01E ANTIGLAUCOMA PREPARATIONS AND MIOTICS > S01EB Parasympathomimetics > S01EB03 Ecothiopate
* USP drug classification > Ophthalmic Agents > Intraocular Pressure Lowering Agents > Cholinergic Agonists, Ophthalmic > Echothiophate Iodide
* Drug groups > Neuropsychiatric agent > DG01595  Cholinesterase inhibitor > DG01593  Acetylcholinesterase inhibitor > DG01131  Ecothiopate
* Drug groups > Ophthalmic agent > DG03201  Intraocular pressure lowering agent > DG01131  Ecothiopate
* Drug classes > Ophthalmic agent > DG03201  Intraocular pressure lowering agent
* Target-based classification of drugs > Enzymes > Hydrolases (EC3) > Carboxylic-ester hydrolases > ACHE
* Target-based classification of drugs > Enzymes > Hydrolases (EC3) > Carboxylic-ester hydrolases > BCHE
* Drugs listed in the Japanese Pharmacopoeia > Chemicals

[Comment]
* ATC code: S01EB03
* Chemical structure group: DG01131
* Product (DG01131): D02193<US>

[Cross-references]
* CAS: 513-10-0
* PubChem: 7849253
* LigandBox: D02193
* NIKKAJI: J530.840B
